Organism: Pseudomonas aeruginosa PAO1
Source: Abasy Atlas

Repressed targets (1):
- mexR (PA0424), multidrug resistance operon repressor MexR: strong evidence

Regulon: armR regulon
Regulator gene: PA3719, MexR antirepressor ArmR
